ModelSEED model template for human

A template lists the reactions a draft metabolic model receives: conditional reactions when a genome encodes the functional roles of a complex, universal and spontaneous reactions always, gap-filling reactions only when needed for growth.

5371 conditional, 14101 gapfilling, 4 spontaneous, 2 universal reactions.

Biomass components: ATP -1 (energy); Biomass 1 (energy); D-fructose-6-phosphate -0.0709 (other); ribose-5-phosphate -0.8977 (other); D-Erythrose4-phosphate -0.8977 (other); Glyceraldehyde3-phosphate -0.129 (other); 3-Phosphoglycerate -1.496 (other); Phosphoenolpyruvate -0.5191 (other); Pyruvate -2.8328 (other); Acetyl-CoA -3.7478 (other); Oxaloacetate -1.7867 (other); 2-Oxoglutarate -1.0789 (other); D-glucose-6-phosphate -0.205 (other); NADPH -1.8225 (other); NAD -3.547 (other); CoA 3.7478 (other); Biomass 1 (other); NADP 1.8225 (other); NADH 3.547 (other); ATP -1 (energy); ATP -0.0537 (rna); ATP -1 (energy); L-Glutamate -0.3859 (protein); L-Aspartate -0.3526 (protein); GTP -0.0361 (rna); L-Asparagine -0.2794 (protein); L-Alanine -0.5056 (protein); L-Cysteine -0.0466 (protein); L-Glutamine -0.326 (protein); Glycine -0.5389 (protein); L-Serine -0.3925 (protein); L-Threonine -0.3127 (protein); L-Lysine -0.5921 (protein); L-Arginine -0.3593 (protein); L-Methionine -0.153 (protein); 1-Phosphatidyl-1D-myo-inositol 3-phosphate -0.0233 (other); CTP -0.039 (rna); PHOSPHATIDYLCHOLINE -0.1545 (other); Phosphatidylethanolamine -0.0554 (other); Cholesterol -0.0204 (other); Phosphatidylglycerol -0.0029 (other); Cardiolipin -0.0117 (other); UTP -0.0534 (rna); dGTP -0.0099 (dna); dCTP -0.0094 (dna); dATP -0.0132 (dna); TTP -0.0131 (dna); D-glucose-6-phosphate -0.2752 (other); L-Histidine -0.1264 (protein); L-Tyrosine -0.1597 (protein); L-Isoleucine -0.2861 (protein); L-Leucine -0.5455 (protein); L-Tryptophan -0.0133 (protein); L-Phenylalanine -0.2595 (protein); L-Proline -0.4125 (protein); phosphatidylserine (Saureus) -0.0058 (other); Sphingomyelin -0.0175 (other); L-Valine -0.3526 (protein)

Reactions by pathway: Acridone alkaloid biosynthesis (3); Aflatoxin biosynthesis (5); Alanine, aspartate and glutamate metabolism (33); Amino Acids and Derivatives (36); Amino sugar and nucleotide sugar metabolism (142); Aminoacyl-tRNA biosynthesis (18); Aminobenzoate degradation (66); Anthocyanin biosynthesis (15); Arachidonic acid metabolism (58); Arginine and proline metabolism (111); Ascorbate and aldarate metabolism (46); Atrazine degradation (21); Benzoate degradation (55); Benzoxazinoid biosynthesis (7); Betalain biosynthesis (17); Biosynthesis of 12-, 14- and 16-membered macrolides (29); Biosynthesis of ansamycins (16); Biosynthesis of siderophore group nonribosomal peptides (4); Biosynthesis of type II polyketide backbone (13); Biosynthesis of type II polyketide products (50); Biosynthesis of unsaturated fatty acids (31); Biosynthesis of vancomycin group antibiotics (7); Biotin metabolism (13); Bisphenol degradation (14); Brassinosteroid biosynthesis (11); Butanoate metabolism (44); Butirosin and neomycin biosynthesis (25); C5-Branched dibasic acid metabolism (20); Caffeine metabolism (27); Caprolactam degradation (20); Carbohydrates (122); Carbon fixation in photosynthetic organisms (14); Carbon fixation pathways in prokaryotes (11); Carotenoid biosynthesis (44); Cell Wall and Capsule (34); Chloroalkane and chloroalkene degradation (34); Chlorocyclohexane and chlorobenzene degradation (70); Citrate cycle (TCA cycle) (13); Clavulanic acid biosynthesis (7); Clustering-based subsystems (63); Cofactors, Vitamins, Prosthetic Groups, Pigments (24); Cutin, suberine and wax biosynthesis (27); Cyanoamino acid metabolism (38); Cysteine and methionine metabolism (61); D-Alanine metabolism (4); D-Arginine and D-ornithine metabolism (10); D-Glutamine and D-glutamate metabolism (6); DDT degradation (12); Dioxin degradation (20); Diterpenoid biosynthesis (22); Dormancy and Sporulation (1); Drug metabolism - cytochrome P450 (39); Drug metabolism - other enzymes (35); Ether lipid metabolism (26); Ethylbenzene degradation (10); Experimental Subsystems (199); Fatty Acids, Lipids, and Isoprenoids (80); Fatty acid biosynthesis (49); Fatty acid degradation (33); Fatty acid elongation (14); Flavone and flavonol biosynthesis (16); Flavonoid biosynthesis (15); Fluorobenzoate degradation (30); Folate biosynthesis (29); Fructose and mannose metabolism (59); Furfural degradation (9); Galactose metabolism (68); Geraniol degradation (10); Glucosinolate biosynthesis (25); Glutathione metabolism (36); Glycerolipid metabolism (20); Glycerophospholipid metabolism (57); Glycine, serine and threonine metabolism (61); Glycolysis / Gluconeogenesis (29); Glycosaminoglycan degradation (5); Glycosphingolipid biosynthesis - ganglio series (16); Glycosphingolipid biosynthesis - globo series (2); Glycosphingolipid biosynthesis - lacto and neolacto series (9); Glycosylphosphatidylinositol(GPI)-anchor biosynthesis (4); Glyoxylate and dicarboxylate metabolism (75); Histidine metabolism (36); Indole alkaloid biosynthesis (13); Inositol phosphate metabolism (48); Insect hormone biosynthesis (9); Isoflavonoid biosynthesis (14); Isoquinoline alkaloid biosynthesis (29); Limonene and pinene degradation (13); Linoleic acid metabolism (14); Lipoic acid metabolism (4); Lipopolysaccharide biosynthesis (25); Lysine biosynthesis (23); Lysine degradation (49); Membrane Transport (45); Metabolism of Aromatic Compounds (2); Metabolism of xenobiotics by cytochrome P450 (97); Methane metabolism (69); Miscellaneous (1); Monoterpenoid biosynthesis (10); Motility and Chemotaxis (1); N-Glycan biosynthesis (17); Naphthalene degradation (43); Nicotinate and nicotinamide metabolism (68); Nitrogen Metabolism (10); Nitrogen metabolism (26); Nitrotoluene degradation (30); Novobiocin biosynthesis (12); Nucleosides and Nucleotides (9); One carbon pool by folate (22); Other (3); Other reactions (11467); Pantothenate and CoA biosynthesis (24); Penicillin and cephalosporin biosynthesis (13); Pentose and glucuronate interconversions (95); Pentose phosphate pathway (37); Peptidoglycan biosynthesis (13); Phenylalanine metabolism (49); Phenylalanine, tyrosine and tryptophan biosynthesis (41); Phenylpropanoid biosynthesis (21); Phosphonate and phosphinate metabolism (31); Phosphorus Metabolism (4); Polycyclic aromatic hydrocarbon degradation (87); Polyketide sugar unit biosynthesis (29); Porphyrin and chlorophyll metabolism (79); Primary bile acid biosynthesis (44); Propanoate metabolism (47); Protein Metabolism (1); Purine metabolism (142); Puromycin biosynthesis (7); Pyrimidine metabolism (117); Pyruvate metabolism (58); Regulation and Cell signaling (1); Respiration (16); Retinol metabolism (26); Riboflavin metabolism (20); Selenocompound metabolism (19); Sesquiterpenoid and triterpenoid biosynthesis (34); Sphingolipid metabolism (48); Starch and sucrose metabolism (68); Steroid biosynthesis (37); Steroid degradation (15); Steroid hormone biosynthesis (101); Stilbenoid, diarylheptanoid and gingerol biosynthesis (6); Streptomycin biosynthesis (16); Stress Response (34); Styrene degradation (13); Sulfur Metabolism (19); Sulfur metabolism (29); Taurine and hypotaurine metabolism (13); Terpenoid backbone biosynthesis (43); Tetracycline biosynthesis (16); Thiamine metabolism (21); Toluene degradation (36); Transport (2606); Tropane, piperidine and pyridine alkaloid biosynthesis (25); Tryptophan metabolism (82); Tyrosine metabolism (78); Ubiquinone and other terpenoid-quinone biosynthesis (54); Valine, leucine and isoleucine biosynthesis (20); Valine, leucine and isoleucine degradation (37); Various types of N-glycan biosynthesis (1); Virulence (22); Vitamin B6 metabolism (39); Xylene degradation (34); Zeatin biosynthesis (9); alpha-Linolenic acid metabolism (23); beta-Alanine metabolism (15)